Pathway: tetrahydrofolate interconversion
Organism: Paracidovorax citrulli (strain AAC00-1) (Acidovorax citrulli)

Class: One-carbon metabolism

Member: Bifunctional protein FolD, gene folD (Aave_2459), UniProt A1TPZ6, EC 1.5.1.5, 3.5.4.9
  (6R)-5,10-methylene-5,6,7,8-tetrahydrofolate + NADP(+) = (6R)-5,10-methenyltetrahydrofolate + NADPH [RHEA:22812]
  (6R)-5,10-methenyltetrahydrofolate + H2O = (6R)-10-formyltetrahydrofolate + H(+) [RHEA:23700]
  Evidence for the pathway: by sequence model
Member: Serine hydroxymethyltransferase, gene glyA (Aave_2992), UniProt A1TRH1, EC 2.1.2.1
  (6R)-5,10-methylene-5,6,7,8-tetrahydrofolate + glycine + H2O = (6S)-5,6,7,8-tetrahydrofolate + L-serine [RHEA:15481]
  Cofactors: pyridoxal 5'-phosphate
  Location: Cytoplasm
  Function: Catalyzes the reversible interconversion of serine and glycine with tetrahydrofolate (THF) serving as the one-carbon carrier. This reaction serves as the major source of one-carbon groups required for the biosynthesis of purines, thymidylate, methionine, and other important biomolecules. Also exhibits THF-independent aldolase activity toward beta-hydroxyamino acids, producing glycine and aldehydes, via a retro-aldol mechanism.
  Evidence for the pathway: by sequence model
